Automatic matches of the figure's words to Homo sapiens gene names (unchecked): PINK1, LRRK2, VPS35, VPS13C
Automatic matches of the figure's words to Mus musculus gene names (unchecked): Pink1, Lrrk2, Vps35, Vps13c

Caption: A. Soma: E-L system proteins that form structural and functional components are synthesized in the neuronal soma. Following production in the endoplasmic reticulum (ER) and post-translational modifications in the Golgi apparatus, proteins (e.g. lysosomal hydrolases) are packed into vesicles and delivered to the trans-Golgi network (TGN). In the TGN, based on the nature of post-translational modification, the vesicles are diverted either towards lysosomes (black arrows) or to the secretory pathway (red arrows). Vesicles that are destined for lysosomes bud off from the TGN to form early endosomes. Simultaneously, early endosomes carrying nutrients and surface receptors for recycling are also derived from the plasma membrane through clathrin mediated endocytosis (CME, purple arrows). These early endosomes, with the help of the endosomal sorting complex required for transport (ESCRT), pass through highly dynamic tubulovesicular structures like multivesicular bodies (MVB) and/or late endosomes before fusing with lysosomes. Leucine-rich repeat kinase 2 (LRRK2) plays a significant role in this sorting, whereas Glucocerebrosidase 1 (GBA) and ATPase cation transporting 13A2 (ATP13A2) are crucial for normal lysosomal function. Early endosomes from the cell surface that are not sorted follow the recycling pathway back to the plasma membrane (blue arrows). Retrograde transport of receptors that are used for sorting from early endosomes to TGN occurs through the retromer complex where Vacuolar Protein Sorting 35 (VPS35) and VPS13C take part (yellow arrows). An expanding membrane sac called a phagophore sequesters malfunctioning organelles (e.g. sick mitochondria) and misfolded proteins to form a double-membraned autophagosomes. These later fuses with lysosomes and releases its contents for degradation and recycling of components; the complete process is called autophagy (green arrows). PTEN Induced Putative Kinase 1 (PINK1) and Parkin are important in identifying sick mitochondria and diverting them to a specialized form of autophagy called mitophagy.B. Axon: Axons form a crucial bridge for retrograde transport of endosomes/autophagosomes from presynaptic terminals to soma for lysosomal degradation. A gradual development of phagophore to full-fledged autophagosome happens within the axon (green arrows) as the encapsulated cargo arrives towards proximal end.C. Synapse: Neurotransmitter release in the presynaptic terminal is regulated principally by the synaptic vesicle cycle, an integral part of the neuronal E-L system. Initially, endosomes derived from the soma forms synaptic vesicles (SV) in the nerve terminal where RME-8 plays a role in association with clathrin (yellow arrow). Neurotransmitters are loaded into these SVs through specialized transporters. Upon arrival of an action potential in the synaptic terminal, these SVs fuse with the plasma membrane at active sites and release neurotransmitters via exocytosis (black arrows). Empty SVs are then recycled through CME (Purple arrows). α-Synuclein and endophilin A play roles here in membrane bending and SV curvature formation. Clathrin forms a layer on these invaginations with the help of adaptors, and in conjunction with dynamin leads to membrane fission forming clathrin coated vesicles (CCV). Clathrin uncoating is a prerequisite for SV recycling, which is performed by coordinated action of auxilin, Hsc70, endothelin A1, and synaptojanin 1. Phosphorylation by LRRK2 is necessary for activation of these proteins. Synaptic autophagy and mitophagy are also crucial in maintaining the health of the presynaptic terminal (green arrows), where PINK1/Parkin are crucial.
Paper: Role of the Endolysosomal System in Parkinson’s disease. D.J. Vidyadhara, et al. J Neurochem. ;150(5):487-506. PMC6707858, F1
Pathway figure: Role of the Endolysosomal System in Parkinson’s disease
